Curated chemical-gene interactions, Comparative Toxicogenomics Database
Organism: Mus musculus

The compound results in increased cleavage of protein:
- Casp1 (PMID 36577999)

The compound results in increased secretion of protein:
- Il1b (PMID 36577999)

Interactions in context:
- AIM2 protein promotes the reaction [[Lipopolysaccharides co-treated with the compound] results in increased secretion of IL1B protein] (PMID 24158569)
- CASP1 protein promotes the reaction [[Lipopolysaccharides co-treated with the compound] results in increased secretion of IL1B protein] (PMID 24158569)
- lonidamine inhibits the reaction [the compound results in increased cleavage of CASP1 protein] (PMID 36577999)
- [lipopolysaccharide, E coli O55-B5 co-treated with the compound] results in increased secretion of IL1B protein (PMID 29378952)
- [Lipopolysaccharides co-treated with the compound] results in increased secretion of IL1B protein (PMID 24158569)
- lonidamine inhibits the reaction [the compound results in increased secretion of IL1B protein] (PMID 36577999)
- PYCARD protein promotes the reaction [[Lipopolysaccharides co-treated with the compound] results in increased secretion of IL1B protein] (PMID 24158569)
- [lipopolysaccharide, E coli O55-B5 co-treated with the compound] results in increased secretion of TNF protein (PMID 29378952)

Compound: Poly dA-dT (MeSH D011067)
